Transcription factor: GABPB2 (GA binding protein transcription factor subunit beta 2)
Species: Homo sapiens
Database: TRRUST v2
Content: regulatory links found by sentence-based text mining and checked by hand

Targets, direction not stated (1):
- RPS3A (ribosomal protein S3A): PMID 12463423
